TOR2A
Organism: Homo sapiens
Protein name: Torsin-2A

Receptors in cell-cell communication lists:
ATP5F1B (ATP synthase F(1) complex subunit beta, mitochondrial): listed by ConnectomeDB2025, LIANA consensus, connectomeDB2020; secreted ligand; inferred from the human pair; PMID 30552345